Organism: Xanthobacter autotrophicus Py2
Source: RegPrecise 3
Regulator type: RNA regulatory element
Size: 7 genes in 1 operons
Method: comparative genomics reconstruction; positions are relative to the first gene's start codon

Regulated operons:
Operon uctB-uctP-uctA-amt3-amt4-ucaA-ucaB2
  Element: ACGAGTTGGTGGCTA... at -184 (score 69.8)
  uctB (Xaut_1227): Urea carboxylase-related ABC transporter, periplasmic substrate-binding protein
  uctP (Xaut_1226): Urea carboxylase-related ABC transporter, permease protein
  uctA (Xaut_1225): Urea carboxylase-related ABC transporter, ATPase protein
  amt3 (Xaut_1224): Urea carboxylase-related aminomethyltransferase (EC 2.1.2.10)
  amt4 (Xaut_1223): Urea carboxylase-related aminomethyltransferase (EC 2.1.2.10)
  ucaA (Xaut_1222): Urea carboxylase (EC 6.3.4.6) # [Carbamoyl-phosphate synthase large chain (EC 6.3.5.5), ATP binding domain/Biotin carboxylase (EC 6.3.4.14)/Allophanate hydrolase 2 subunit 2 (EC 3.5.1.54)/Allophanate hydrolase 2 subunit 1 (EC 3.5.1.54)/Biotin carboxyl ...
  ucaB2 (Xaut_1221): Allophanate hydrolase (EC 3.5.1.54) # truncated

Regulon: ykkC-yxkD regulon
Biological process: Multidrug resistance
Regulator family: RF00442
Regulog: ykkC-yxkD - Rhizobiales
